# Biosynthesis of PE (via CDP-EtN)

LIPID MAPS lipid pathway, Mus musculus gene symbols.

Start: LPA [1-acyl-sn-glycero-3-phosphate], LMGP10050000, formed by Gpam
1. LPA => PA [1,2-diacyl-sn-glycero-3-phosphate], LMGP10010000; enzyme: Agpat4, Agpat6
2. PA => 1,2-DG [1,2-diacyl-sn-glycerol], LMGL02010000; enzyme: Ppap2a
3. 1,2-DG => PE [1,2-diacyl-sn-glycero-3-phosphoethanolamine], LMGP02010000; enzyme: Cept1